Organism: Enterobacter sp. (strain 638)

Member: Bifunctional polymyxin resistance protein ArnA, gene arnA (Ent638_2077), UniProt A4WAM3, EC 2.1.2.13, 1.1.1.305
  UDP-alpha-D-glucuronate + NAD(+) = UDP-beta-L-threo-pentopyranos-4-ulose + CO2 + NADH [RHEA:24702]
  UDP-4-amino-4-deoxy-beta-L-arabinose + (6R)-10-formyltetrahydrofolate = UDP-4-deoxy-4-formamido-beta-L-arabinose + (6S)-5,6,7,8-tetrahydrofolate + H(+) [RHEA:24706]
  Evidence for the pathway: by sequence model
Member: UDP-4-amino-4-deoxy-L-arabinose--oxoglutarate aminotransferase, gene arnB (Ent638_2079), UniProt A4WAM5, EC 2.6.1.87
  UDP-4-amino-4-deoxy-beta-L-arabinose + 2-oxoglutarate = UDP-beta-L-threo-pentopyranos-4-ulose + L-glutamate [RHEA:24710]
  Cofactors: pyridoxal 5'-phosphate
  Function: Catalyzes the conversion of UDP-4-keto-arabinose (UDP-Ara4O) to UDP-4-amino-4-deoxy-L-arabinose (UDP-L-Ara4N). The modified arabinose is attached to lipid A and is required for resistance to polymyxin and cationic antimicrobial peptides.
  Evidence for the pathway: by sequence model
Member: Undecaprenyl-phosphate 4-deoxy-4-formamido-L-arabinose transferase, gene arnC (Ent638_2078), UniProt A4WAM4, EC 2.4.2.53
  UDP-4-deoxy-4-formamido-beta-L-arabinose + di-trans,octa-cis-undecaprenyl phosphate = 4-deoxy-4-formamido-alpha-L-arabinopyranosyl di-trans,octa-cis-undecaprenyl phosphate + UDP [RHEA:27722]
  Location: Cell inner membrane; Multi-pass membrane protein
  Function: Catalyzes the transfer of 4-deoxy-4-formamido-L-arabinose from UDP to undecaprenyl phosphate. The modified arabinose is attached to lipid A and is required for resistance to polymyxin and cationic antimicrobial peptides.
  Evidence for the pathway: by sequence model
Member: Probable 4-deoxy-4-formamido-L-arabinose-phosphoundecaprenol deformylase ArnD, gene arnD (Ent638_2076), UniProt A4WAM2, EC 3.5.1.n3
  4-deoxy-4-formamido-alpha-L-arabinopyranosyl di-trans,octa-cis-undecaprenyl phosphate + H2O = 4-amino-4-deoxy-alpha-L-arabinopyranosyl di-trans,octa-cis-undecaprenyl phosphate + formate [RHEA:27734]
  Evidence for the pathway: by sequence model
Member: Probable 4-amino-4-deoxy-L-arabinose-phosphoundecaprenol flippase subunit ArnE, gene arnE (Ent638_2074), UniProt A4WAM0
  Location: Cell inner membrane; Multi-pass membrane protein
  Function: Translocates 4-amino-4-deoxy-L-arabinose-phosphoundecaprenol (alpha-L-Ara4N-phosphoundecaprenol) from the cytoplasmic to the periplasmic side of the inner membrane.
  Evidence for the pathway: by sequence model
Member: Probable 4-amino-4-deoxy-L-arabinose-phosphoundecaprenol flippase subunit ArnF, gene arnF (Ent638_2073), UniProt A4WAL9
  Location: Cell inner membrane; Multi-pass membrane protein
  Function: Translocates 4-amino-4-deoxy-L-arabinose-phosphoundecaprenol (alpha-L-Ara4N-phosphoundecaprenol) from the cytoplasmic to the periplasmic side of the inner membrane.
  Evidence for the pathway: by sequence model
Member: 2-dehydro-3-deoxyphosphooctonate aldolase, gene kdsA (Ent638_2333), UniProt A4WBC2, EC 2.5.1.55
  D-arabinose 5-phosphate + phosphoenolpyruvate + H2O = 3-deoxy-alpha-D-manno-2-octulosonate-8-phosphate + phosphate [RHEA:14053]
  Location: Cytoplasm
  Evidence for the pathway: by sequence model
Member: 3-deoxy-manno-octulosonate cytidylyltransferase, gene kdsB (Ent638_1437), UniProt A4W8T7, EC 2.7.7.38
  3-deoxy-alpha-D-manno-oct-2-ulosonate + CTP = CMP-3-deoxy-beta-D-manno-octulosonate + diphosphate [RHEA:23448]
  Location: Cytoplasm
  Function: Activates KDO (a required 8-carbon sugar) for incorporation into bacterial lipopolysaccharide in Gram-negative bacteria.
  Evidence for the pathway: by sequence model

Pathway: lipopolysaccharide biosynthesis (bacterial outer membrane biogenesis) in Enterobacter sp. (strain 638).
